GMP biosynthesis in Tropheryma whipplei (strain Twist) (Whipple's bacillus)

Class: Purine metabolism

Sub-pathway: GMP from XMP (L-Gln route)
Step 1 of 1: GMP synthase [glutamine-hydrolyzing], gene guaA (TWT_079), UniProt Q83GZ6, EC 6.3.5.2
  XMP + L-glutamine + ATP + H2O = GMP + L-glutamate + AMP + diphosphate + 2 H(+) [RHEA:11680]
  Function: Catalyzes the synthesis of GMP from XMP.
  Evidence for the pathway: by sequence model
